Automatic matches of the figure's words to Homo sapiens gene names (unchecked): ANGPT2, VPS51, RELA, SYT1, GORASP1, WNK1, NFKB1, RELB, REL, NFKB2

Caption: A schematic diagram illustrating the mechanisms responsible for impairment of the arterial baroreceptor function in chronic heart failure. CHF-elevated endogenous Ang II (plasma Ang II and tissue Ang II in the nodose ganglion) with overexpression of AT1R in baroreceptor neurons might induce the mitochondrial superoxide overproduction and the latter upregulates expression of the phosphorylated IKK, phosphorylated IκBα, and phosphorylated NFκB p65. The phosphorylated NFκB p65 translocates to the nucleus, and down-regulates the mRNA and protein expression of Nav channels. Additionally, endogenous Ang II with AT1R also directly inhibits the activation of Nav channels. As a consequence, reduced expression, and activation of Nav channels in baroreceptor neurons contribute to the impairment of aortic baroreceptors and the arterial baroreflex dysfunction in the CHF state. Briefly, Ang II-superoxide-NFκB signaling pathway down-regulates the aortic baroreceptor function through influencing the expression and activation of Nav channels in CHF. CHF, chronic heart failure; Ang II, Angiotensin II; AT1R, Angiotensin II type 1 receptor; Nav, voltage-gated sodium channel.
Paper: Angiotensin II-superoxide-NFκB signaling and aortic baroreceptor dysfunction in chronic heart failure. Dongze Zhang, et al. Front Neurosci. 2015;9:382. PMC4607814, F1
Pathway figure: A schematic diagram illustrating the mechanisms responsible for impairment of the arterial baroreceptor function in chronic heart failure
